Cannabinoid synthesis pathway
Gene copy number is associated with phytochemistry in Cannabis sativa. Daniela Vergara, et al. AoB Plants. 2019 Dec;11(6):plz074. PMC6986684, F1

Cannabinoid synthesis pathway. The three-step biochemical pathway that produces the medically important cannabinoids in the trichomes of C. sativa flowers. Each enzymatic step is labelled with a number: 1) olivetolic acid synthase produces olivetolic acid; 2) olivetolate geranyltransferase produces CBGA; 3) THCA synthase, CBDA synthase and CBCA synthase produce THCA, CBDA or CBCA, respectively. The compounds are transformed to their neutral form (THC, CBD and CBC) with heat in a non-enzymatic conversion. Figure based on .
